Organism: Toxoplasma gondii

Sub-pathway: IMP from hypoxanthine
Step 1 of 1: Hypoxanthine-guanine-xanthine phosphoribosyltransferase, gene HPRT, UniProt Q26997, EC 2.4.2.22, 2.4.2.8
  hypoxanthine + 5-phospho-alpha-D-ribose 1-diphosphate => IMP + diphosphate [RHEA:17973] PMID:10545171, PMID:11188695
  guanine + 5-phospho-alpha-D-ribose 1-diphosphate => GMP + diphosphate [RHEA:25424] PMID:10545171, PMID:11188695
  xanthine + 5-phospho-alpha-D-ribose 1-diphosphate => XMP + diphosphate [RHEA:10800] PMID:10545171, PMID:11188695
  Cofactors: Mg(2+)
  Location: Cytoplasm
  Function: Catalyzes the transfer of a ribosyl phosphate group from 5-phosphoribose 1-diphosphate to the N(9) of hypoxanthine, guanine or xanthine, leading to IMP, GMP and XMP, respectively. Plays a central role in the generation of purine nucleotides through the purine salvage pathway.

Pathway: IMP biosynthesis via salvage pathway (purine metabolism) in Toxoplasma gondii.
